Organisms with evidence: not recorded in this copy
Source: MetaCyc

Reaction steps:
1. cis-abscisic alcohol + a reduced [NADPH-hemoprotein reductase] + oxygen => (+)-cis-abscisic aldehyde + an oxidized [NADPH-hemoprotein reductase] + 2 H2O
   no enzyme is linked to this step in the database
   follows step 2
2. (+)-cis-abscisic aldehyde + a reduced unknown electron carrier => cis-abscisic alcohol + an oxidized unknown electron carrier (EC 1.1.1.-)
   no enzyme is linked to this step in the database
3. cis-abscisic alcohol => trans-abscisic alcohol (EC 5.2.1.-)
   no enzyme is linked to this step in the database
4. trans-abscisic alcohol + a reduced [NADPH-hemoprotein reductase] + oxygen => (+)-trans-abscisic aldehyde + an oxidized [NADPH-hemoprotein reductase] + 2 H2O
   no enzyme is linked to this step in the database
5. (+)-trans-abscisic aldehyde + oxygen + a reduced [NADPH-hemoprotein reductase] => 2-trans-abscisate + H2O + an oxidized [NADPH-hemoprotein reductase] + H+
   no enzyme is linked to this step in the database
6. (+)-cis-abscisic aldehyde + a reduced [NADPH-hemoprotein reductase] + oxygen => 2-cis-abscisate + an oxidized [NADPH-hemoprotein reductase] + H2O + H+
   no enzyme is linked to this step in the database
   follows step 1

The pathway described above is: abscisic acid biosynthesis shunt

Identifier: PWY4FS-17
Synonyms: abscisate biosynthesis shunt; ABA shunt
Pathway class: Abscisic Acid Biosynthesis
Expected taxonomic range: Viridiplantae
Expected taxonomic range: Viridiplantae
